MNXR166798: reaction in the MetaNetX namespace

Reaction: a 2-acylglycerol (MNXM734332) + H2O (WATER) = a carboxylate (MNXM739611) + glycerol (MNXM89612)
Not balanced or not checked.
Compounds:
- a 2-acylglycerol (MNXM734332; chebi:17389), C4H7O4*, charge 0, SMILES [*]C(=O)OC(CO)CO
- H2O (WATER; mnx:WATER), H2O, charge 0, SMILES [H]O[H]
- a carboxylate (MNXM739611; chebi:29067), CO2*, charge -1, SMILES [*]C(=O)[O-]
- glycerol (MNXM89612; chebi:17754), C3H8O3, charge 0, SMILES OCC(O)CO

The same reaction in each source database:
- Rhea 32871: a 2-acylglycerol + H2O = a carboxylate + glycerol + H(+)
